N-(4-hydroxyphenyl)arachidonylamide
Saimiri sciureus, Comparative Toxicogenomics Database, MeSH C107594

Effects on cell and tissue processes:
- [Cocaine results in increased behavioral response to cocaine] promotes the reaction [N-(4-hydroxyphenyl)arachidonylamide results in increased chemosensory behavior] (PMID 26803499)
- Rimonabant inhibits the reaction [[Cocaine results in increased behavioral response to cocaine] promotes the reaction [N-(4-hydroxyphenyl)arachidonylamide results in increased chemosensory behavior]] (PMID 26803499)
- [anandamide results in increased chemosensory behavior] promotes the reaction [N-(4-hydroxyphenyl)arachidonylamide results in increased chemosensory behavior] (PMID 26803499)
- cyclohexyl carbamic acid 3'-carbamoylbiphenyl-3-yl ester promotes the reaction [N-(4-hydroxyphenyl)arachidonylamide results in increased chemosensory behavior] (PMID 26803499)
- [Dronabinol results in increased chemosensory behavior] promotes the reaction [N-(4-hydroxyphenyl)arachidonylamide results in increased chemosensory behavior] (PMID 26803499)
- N-(4-hydroxyphenyl)arachidonylamide inhibits the reaction [anandamide results in increased chemosensory behavior] (PMID 26803499)
- N-(4-hydroxyphenyl)arachidonylamide results in increased chemosensory behavior (PMID 26803499)
- Rimonabant inhibits the reaction [[anandamide results in increased chemosensory behavior] promotes the reaction [N-(4-hydroxyphenyl)arachidonylamide results in increased chemosensory behavior]] (PMID 26803499)
- Rimonabant inhibits the reaction [[Dronabinol results in increased chemosensory behavior] promotes the reaction [N-(4-hydroxyphenyl)arachidonylamide results in increased chemosensory behavior]] (PMID 26803499)
- Rimonabant inhibits the reaction [N-(4-hydroxyphenyl)arachidonylamide results in increased chemosensory behavior] (PMID 26803499)
- N-(4-hydroxyphenyl)arachidonylamide results in decreased neurotransmitter reuptake (PMID 26803499)
- [N-(4-hydroxyphenyl)arachidonylamide results in decreased neurotransmitter reuptake] which results in decreased uptake of and results in increased susceptibility to anandamide (PMID 26803499)
